Loss of Function of TP53 in Cancer

Organism: Homo sapiens
Source: Reactome R-HSA-9723907

Parent pathway: Defective Intrinsic Pathway for Apoptosis
Child pathways:
- Loss of function of TP53 in cancer due to loss of tetramerization ability

TP53 is the most frequently mutated tumor suppressor gene, with mutations present in more than 50% of human tumors and germline mutation in TP53 being underlying cause of the cancer-predisposing Li-Fraumeni syndrome (reviewed in Monti et al. 2020). The TP53 gene maps to chromosomal band 17p13 and encodes a transcription factor that contains four functional domains. A transactivation domain (TAD) involves amino acid residues 1-61 and is involved in interaction with components of the transcription machinery. A DNA binding domain (DBD) involves amino acid residues 94-290 and interacts with specific DNA target sequences called p53 response elements. A C-terminal domain (CTD) involves residues 357-393 and regulates DNA binding (reviewed in Monti et al. 2020). A tetramerization domain (TD) involves amino acids 325-355 and is needed for the formation of TP53 homotetramers. TP53 is considered the “guardian of the genome” (Lane 1992) as it is activated by DNA damage to initiate, depending on the amount of damage, cell cycle arrest, senescence or apoptosis (reviewed in Reinhardt and Schumacher 2012). In addition, TP53 regulates the expression of DNA repair genes, and is involved in the regulation of metabolism and autophagy (reviewed in Monti et al. 2020).
Most cancer-derived TP53 mutations are missense mutations that affect the central DNA binding domain of TP53 (amino acid residues 94-312). Eight hotspot amino acid substitutions in this region (R175H, G245S, R248Q, R248W, R249S, R273H, R273S and R282W) are found in close to 30% of TP53-mutated cancers. Based on their functional impact, TP53 mutations can be classified as 1) loss-of-function (LOF), 2) partial LOF (which may involve temperature sensitivity); 3) wild type-like (WT-L) or super-transactivating (ST) mutants; 4) mutants with altered specificity (AS), which are active or partially active on some but inactive on other TP53 target genes; 5) dominant-negative (DN) mutants, able to tetramerize with and inhibit the activity of the wild type TP53 protein. Some of the TP53 mutants, especially in the category of ST and AS mutants, are gain-of-function (GOF) mutants, able to interact with novel target genes and/or novel components of the transcriptional machinery (reviewed in Monti et al. 2020, and Gencel-Augusto and Lozano 2020).
Due to the complex function of WT-L, ST, AS and DN mutants of TP53, we have so far focused on annotating LOF mutants of TP53 which are unable to oligomerize due to mutations in the TD. Although accounting for a small percent of TP53 mutants, TD mutant are therefore considered to be completely defective in transcriptional activity, with no possibility of AS, DN and GOF effects (Chène and Bechter 1999, reviewed in Chène 2001, and Kamada et al. 2016). However, when overexpressed, some missense TD mutants of TP53 can form homotetramers and heterotetramers with the wild type TP53 which are partially functional and some extent of AS, DN and GOF effects may not be excluded for those mutants (Atz et al. 2000, reviewed in Chène 2001). In addition, the synthetic mutant p153(1-320) which consists of the first 320 amino acids and lacks the TD and CTD, while unable to tetramerize, can form stacked oligomers at the recombinant target gene promoter and induce transcription at a low level. Stacked oligomers are formed through interactions that involve amino acid residues outside the TD, which are facilitated by the presence of a target DNA sequence (Stenger et al. 1994).
PMID: 1614522, 11420672, 7813439, 10653977, 33194757, 10064694, 32873579, 26572807, 22265392

Participating genes (sub-pathways included) (1): TP53